Vanillin production from eugenol or isoeugenol in E
Genetic Engineering Approaches for the Microbial Production of Vanillin. Luísa D. F. Santos, et al. Biomolecules. 2024 Nov;14(11). PMC11591617, F7

Vanillin production from eugenol or isoeugenol in E. coli. (A) Pathway from isoeugenol and schematic representation of the genetic construction used for its implementation. (B) Pathways from eugenol and schematic representation of the genetic constructions used for their implementation. (C) Table summarising the function and origin of the genes/enzymes used

Candidate Homo sapiens genes, from OCR of the figure and alias matching: DIO1, DIDO1, ATP8A2, POLE3, RPL29P31, H3P11, DECR1, B3GNT2, LINC00674, CALB1, RASA1, RGS6, NEUROD1, TUBB4B, TRC-GCA24-1
